Organism: Homo sapiens
Source: HGNC, mainclass

Members (4):
1. DKC1, GAR1, NHP2, NOP10

Category: H/ACA ribonucleoprotein complex